Curated chemical-gene interactions, Comparative Toxicogenomics Database (part 5 of 9)
Organism: Homo sapiens

- [2-tert-butylhydroquinone results in increased glutathione metabolic process] which results in increased abundance of the compound, in Hep G2 Cells (PMID 30244016)
- [2-vinylpyridine results in increased glutathione metabolic process] which results in decreased abundance of the compound, in Hep G2 Cells (PMID 30244016)
- [3,4-dimethylmethcathinone affects glutathione metabolic process] which results in decreased abundance of the compound, in Neurons, Cell Line, Tumor, Intracellular Space (PMID 32382956)
- [3-(4-methylphenylsulfonyl)-2-propenenitrile affects glutathione metabolic process] which results in increased abundance of the compound, in HeLa Cells, Intracellular Space (PMID 35298964)
- 3-(4-methylphenylsulfonyl)-2-propenenitrile inhibits the reaction [[sodium arsenite affects glutathione metabolic process] which results in decreased abundance of the compound], in HeLa Cells, Intracellular Space (PMID 35298964)
- [3-deazaneplanocin results in increased glutathione metabolic process] which results in decreased abundance of the compound, in MCF-7 Cells (PMID 32001260)
- 3-(indol-3-yl)propionic acid inhibits the reaction [[[Copper co-treated with [arsenic trichloride results in increased abundance of Arsenic]] affects glutathione metabolic process] which results in decreased abundance of the compound], in Liver, Cell Line, Tumor (PMID 35809665)
- [3-nitrofluoranthene affects glutathione metabolic process] which results in decreased abundance of the compound, in Lung, Cell Line, Tumor (PMID 28633978)
- [4,4'-bisphenol F results in increased glutathione metabolic process] which results in decreased abundance of the compound, in Erythrocytes (PMID 28259788)
- [4-hydroxy-7-oxo-5-heptenoic acid lactone affects glutathione metabolic process] which results in decreased abundance of the compound, in Retinal Pigment Epithelium, Cell Line (PMID 27806561)
- [[4'-hydroxydiclofenac results in increased susceptibility to Hydrogen Peroxide] which affects glutathione metabolic process] which results in decreased abundance of the compound, in HL-60 Cells (PMID 28754375)
- [4-iodo-2,5-dimethoxy-beta-phenethylamine affects glutathione metabolic process] which results in increased abundance of the compound, in Neurons, Cell Line, Tumor, Intracellular Space (PMID 39956257)
- [(4-methyl-1-naphthyl)-(1-pentylindol-3-yl)methanone results in increased glutathione metabolic process] which results in increased abundance of the compound, in Decidua, Fibroblasts, Cells, Cultured (PMID 30502353)
- 4-phenylbutyric acid inhibits the reaction [[Particulate Matter affects glutathione metabolic process] which results in decreased abundance of the compound], in Neurons, Cell Line, Tumor (PMID 36700298)
- [4-vinyl-2,6-dimethoxyphenol results in increased glutathione metabolic process] which results in decreased abundance of the compound, in HeLa Cells (PMID 30653946)
- [4-vinyl-2,6-dimethoxyphenol results in increased glutathione metabolic process] which results in decreased abundance of the compound, in HeLa Cells, Heterografts (PMID 30653946)
- [6-formylindolo(3,2-b)carbazole affects glutathione metabolic process] which results in decreased abundance of the compound, in Hep G2 Cells (PMID 28289825)
- 6-hydroxy-2,5,7,8-tetramethylchroman-2-carboxylic acid inhibits the reaction [[Fenton's reagent results in increased glutathione metabolic process] which results in decreased abundance of the compound], in Neural Stem Cells, Cell Line, Tumor (PMID 31125207)
- [7,8-Dihydro-7,8-dihydroxybenzo(a)pyrene 9,10-oxide affects glutathione metabolic process] which results in decreased abundance of the compound, in Neurons, Cell Line, Tumor (PMID 36450496)
- [Acetaldehyde results in increased glutathione metabolic process] which results in decreased abundance of the compound, in Hep G2 Cells (PMID 35595033)
- [Acetaldehyde results in increased glutathione metabolic process] which results in decreased abundance of the compound, in Hepatocytes, Cell Line (PMID 35595033)
- [Acetaminophen affects glutathione metabolic process] which results in decreased abundance of the compound, in Hepatocytes, Cell Line, Tumor (PMID 26921665)
- [Acetaminophen affects glutathione metabolic process] which results in decreased abundance of the compound, in Hep G2 Cells (PMID 26801986, 28984147)
- [Acetaminophen affects glutathione metabolic process] which results in decreased abundance of the compound, in Liver, Cell Line (PMID 35662663)
- [Acetaminophen affects glutathione metabolic process] which results in decreased abundance of the compound, in Hepatocytes, Cell Line (PMID 36150480)
- [Acetaminophen results in decreased glutathione metabolic process] which results in decreased abundance of the compound, in Hepatocytes, Cell Line, Tumor (PMID 26739624)
- [Acetylcysteine affects glutathione metabolic process] which results in increased abundance of the compound, in Retina, Cell Line, Tumor (PMID 25246272)
- [Acetylcysteine affects glutathione metabolic process] which results in increased abundance of the compound, in HaCaT Cells (PMID 31004932)
- [Acetylcysteine affects glutathione metabolic process] which results in increased abundance of the compound, in Stomach, Epithelial Cells, Cell Line (PMID 15916778)
- Acetylcysteine inhibits the reaction [[Acetaminophen affects glutathione metabolic process] which results in decreased abundance of the compound], in Hep G2 Cells (PMID 26801986)
- Acetylcysteine inhibits the reaction [[Acrolein affects glutathione metabolic process] which results in decreased abundance of the compound], in Cornea, Stromal Cells, Fibroblasts, Cells, Cultured (PMID 33421550)
- Acetylcysteine inhibits the reaction [[arsenite affects glutathione metabolic process] which results in decreased abundance of the compound], in Bronchi, Epithelial Cells, Cell Line (PMID 32030632)
- Acetylcysteine inhibits the reaction [[Chlorpyrifos affects glutathione metabolic process] which results in decreased abundance of the compound], in Lymphocytes, Cell Line, Tumor (PMID 26257840)
- Acetylcysteine inhibits the reaction [[Fenretinide affects glutathione metabolic process] which results in decreased abundance of the compound], in Retina, Cell Line, Tumor (PMID 25246272)
- Acetylcysteine inhibits the reaction [[Imatinib Mesylate affects glutathione metabolic process] which results in decreased abundance of the compound], in Hep G2 Cells (PMID 35190838)
- Acetylcysteine inhibits the reaction [[parthenolide affects glutathione metabolic process] which results in increased abundance of the compound], in Hep G2 Cells (PMID 36591540)
- Acetylcysteine inhibits the reaction [[sodium arsenite affects glutathione metabolic process] which results in decreased abundance of the compound], in Bronchi, Epithelial Cells, Cell Line, Transformed (PMID 27774770)
- Acetylcysteine inhibits the reaction [[Valproic Acid affects glutathione metabolic process] which results in decreased abundance of the compound], in Hepatocytes, Cell Line (PMID 33007364)
- [Acrolein affects glutathione metabolic process] which results in decreased abundance of the compound, in Lung, Cell Line, Tumor (PMID 28109747)
- [Acrolein affects glutathione metabolic process] which results in decreased abundance of the compound, in Cornea, Stromal Cells, Fibroblasts, Cells, Cultured (PMID 33421550)
- [Acrolein affects glutathione metabolic process] which results in decreased abundance of the compound, in Bronchi, Epithelial Cells, Cell Line (PMID 34958888)
- Acrolein inhibits the reaction [[Acrolein affects glutathione metabolic process] which results in decreased abundance of the compound], in Lung, Cell Line, Tumor (PMID 28109747)
- [Acrylamide affects glutathione metabolic process] which results in decreased abundance of the compound, in Retinal Pigment Epithelium, Cell Line (PMID 28159594)
- [Aflatoxin B1 affects glutathione metabolic process] which results in increased abundance of the compound, in HEK293 Cells (PMID 34089297)
- [Agrochemicals affects glutathione metabolic process] which results in increased abundance of the compound, in Epithelial Cells, Cell Line, Tumor (PMID 24999230)
- [[Air Pollutants results in increased abundance of Particulate Matter] which affects glutathione metabolic process] which results in decreased abundance of the compound, in Bronchi, Epithelial Cells, Cell Line (PMID 35795853)
- [ALB protein affects glutathione metabolic process] which results in increased abundance of the compound, in Myocytes, Cardiac, Cell Line, Transformed (PMID 38372178)
- [allyl isothiocyanate affects glutathione metabolic process] which results in decreased abundance of the compound, in Lymphoid Progenitor Cells, Cell Line (PMID 26066520)
- allyl sulfide inhibits the reaction [[Valproic Acid affects glutathione metabolic process] which results in decreased abundance of the compound], in Hepatocytes, Cell Line (PMID 33007364)
- [alpha-pyrrolidinononanophenone analog affects glutathione metabolic process] which results in decreased abundance of the compound, in Neurons, Cell Line, Tumor (PMID 38040126)
- alpha-pyrrolidinononanophenone analog promotes the reaction [[Tretinoin affects glutathione metabolic process] which results in decreased abundance of the compound], in Neurons, Cell Line, Tumor (PMID 38040126)
- [alpha-solanine results in increased glutathione metabolic process] which results in decreased abundance of the compound, in Hep G2 Cells (PMID 34655286)
- [Aluminum Hydroxide affects glutathione metabolic process] which results in decreased abundance of the compound, in Neurons, Cell Line, Tumor (PMID 36411272)
- AM 281 inhibits the reaction [[(1-pentyl-1H-indol-3-yl)(2,2,3,3-tetramethylcyclopropyl)methanone results in increased glutathione metabolic process] which results in increased abundance of the compound], in Decidua, Fibroblasts, Cells, Cultured (PMID 30502353)
- AM 281 inhibits the reaction [[(4-methyl-1-naphthyl)-(1-pentylindol-3-yl)methanone results in increased glutathione metabolic process] which results in increased abundance of the compound], in Decidua, Fibroblasts, Cells, Cultured (PMID 30502353)
- [Amitriptyline affects glutathione metabolic process] which results in decreased abundance of the compound, in A549 Cells (PMID 36460226)
- [Amitriptyline affects glutathione metabolic process] which results in decreased abundance of the compound, in HT29 Cells (PMID 36460226)
- [Amodiaquine affects glutathione metabolic process] which results in decreased abundance of the compound, in Hepatocytes, Cell Line, Tumor (PMID 26921665)
- [[Antimony Potassium Tartrate results in increased abundance of Antimony] which affects glutathione metabolic process] which results in decreased abundance of the compound, in PC12 Cells (PMID 39954839)
- [[Arachidonic Acid co-treated with Iron] results in increased glutathione metabolic process] which results in decreased abundance of the compound, in Hep G2 Cells (PMID 30626086)
- Arbutin inhibits the reaction [[Ethanol affects glutathione metabolic process] which results in decreased abundance of the compound], in Hep G2 Cells (PMID 34346143)
- [arsenic disulfide affects glutathione metabolic process] which results in decreased abundance of the compound, in Lung, Cell Line, Tumor (PMID 36321791)
- [Arsenic Trioxide affects glutathione metabolic process] which results in decreased abundance of the compound, in Retina, Cell Line, Tumor (PMID 25246272)
- [Arsenic Trioxide affects glutathione metabolic process] which results in decreased abundance of the compound, in Hep G2 Cells (PMID 25341331)
- [Arsenic Trioxide affects glutathione metabolic process] which results in decreased abundance of the compound, in Myeloid Progenitor Cells, Cell Line, Tumor (PMID 25144547)
- [Arsenic Trioxide affects glutathione metabolic process] which results in decreased abundance of the compound, in Neuroglia, Cell Line, Tumor (PMID 24276018)
- [Arsenic Trioxide affects glutathione metabolic process] which results in decreased abundance of the compound, in Lung, Cell Line, Tumor (PMID 24004876)
- [Arsenic Trioxide affects glutathione metabolic process] which results in decreased abundance of the compound, in Liver, Cell Line, Tumor (PMID 33634982)
- [Arsenic Trioxide affects glutathione metabolic process] which results in decreased abundance of the compound, in Hepatocytes, Cell Line (PMID 31355259)
- [Arsenic Trioxide affects glutathione metabolic process] which results in decreased abundance of the compound, in MCF-7 Cells (PMID 34037972)
- [Arsenic Trioxide affects glutathione metabolic process] which results in decreased abundance of the compound, in Colon, Cell Line, Tumor (PMID 34037972)
- [Arsenic Trioxide affects glutathione metabolic process] which results in decreased abundance of the compound, in Pancreas, Cell Line, Tumor (PMID 34037972)
- [Arsenic Trioxide affects glutathione metabolic process] which results in increased abundance of the compound, in Myeloid Progenitor Cells, Cell Line, Tumor (PMID 25003661)
- [Arsenic Trioxide affects glutathione metabolic process] which results in increased abundance of the compound, in Cervix Uteri, Epithelial Cells, Cell Line, Tumor (PMID 25728215)
- [[Arsenic Trioxide co-treated with Ascorbic Acid co-treated with Disulfiram] affects glutathione metabolic process] which results in decreased abundance of the compound, in Pancreas, Cell Line, Tumor (PMID 24126434)
- [[Arsenic Trioxide co-treated with Cisplatin] affects glutathione metabolic process] which results in decreased abundance of the compound, in Liver, Cell Line, Tumor (PMID 33634982)
- [[Arsenic Trioxide co-treated with Fluorouracil] affects glutathione metabolic process] which results in decreased abundance of the compound, in Liver, Cell Line, Tumor (PMID 33634982)
- Arsenic Trioxide promotes the reaction [[Resveratrol affects glutathione metabolic process] which results in decreased abundance of the compound], in Myeloid Progenitor Cells, Cell Line, Tumor (PMID 25144547)
- [arsenite affects glutathione metabolic process] which results in decreased abundance of the compound, in Bronchi, Epithelial Cells, Cell Line (PMID 32030632)
- [arsenite affects glutathione metabolic process] which results in increased abundance of the compound, in Bronchi, Epithelial Cells, Cell Line (PMID 28688901)
- [arsenite affects glutathione metabolic process] which results in increased abundance of the compound, in Urothelium, Cell Line, Transformed (PMID 36343453)
- [Asbestos, Crocidolite affects glutathione metabolic process] which results in decreased abundance of the compound, in A549 Cells, Intracellular Space (PMID 9826428)
- [Asbestos, Serpentine affects glutathione metabolic process] which results in decreased abundance of the compound, in A549 Cells, Intracellular Space (PMID 9826428)
- Ascorbic Acid inhibits the reaction [[Hydrogen Peroxide affects glutathione metabolic process] which results in decreased abundance of the compound], in Fibroblasts, Cells, Cultured (PMID 28285367)
- astaxanthine inhibits the reaction [[erastin affects glutathione metabolic process] which results in decreased abundance of the compound], in Lens, Crystalline, Epithelial Cells, Cell Line, Intracellular Space (PMID 37648051)
- ATF3 protein promotes the reaction [[nickel monoxide results in increased glutathione metabolic process] which results in decreased abundance of the compound], in Respiratory Mucosa, Cell Line, Transformed (PMID 35061333)
- Auranofin promotes the reaction [[arsenite affects glutathione metabolic process] which results in increased abundance of the compound], in Urothelium, Cell Line, Transformed (PMID 36343453)
- aureusidin inhibits the reaction [[Oxidopamine affects glutathione metabolic process] which results in decreased abundance of the compound], in Neurons, Cell Line, Tumor (PMID 38056806)
- [bardoxolone methyl affects glutathione metabolic process] which results in decreased abundance of the compound, in Retina, Cell Line, Tumor (PMID 25246272)
- [bardoxolone methyl affects glutathione metabolic process] which results in decreased abundance of the compound, in Prostate, Cell Line, Tumor (PMID 25246272)
- [beauvericin results in increased glutathione metabolic process] which results in decreased oxidation of the compound, in Neural Stem Cells, Cell Line, Tumor (PMID 32956828)
- [benz(a)anthracene results in increased glutathione metabolic process] which results in decreased abundance of the compound, in Alveolar Epithelial Cells, Cell Line (PMID 29526570)
- [Benzbromarone affects glutathione metabolic process] which results in decreased abundance of the compound, in Hepatocytes, Cell Line, Tumor (PMID 26921665)
- [Benzo(a)pyrene results in increased glutathione metabolic process] which results in decreased abundance of the compound, in Alveolar Epithelial Cells, Cell Line (PMID 29526570)
- [benzo(b)fluoranthene results in increased glutathione metabolic process] which results in decreased abundance of the compound, in Alveolar Epithelial Cells, Cell Line (PMID 29526570)
- [benzo(k)fluoranthene results in increased glutathione metabolic process] which results in decreased abundance of the compound, in Alveolar Epithelial Cells, Cell Line (PMID 29526570)
- bergenin inhibits the reaction [[Hydrogen Peroxide results in increased glutathione metabolic process] which results in decreased abundance of the compound], in Nucleus Pulposus, Cells, Cultured (PMID 34499403)
- [bioallethrin affects glutathione metabolic process] which results in decreased abundance of the compound, in Erythrocytes (PMID 32097678)
- [bioallethrin affects glutathione metabolic process] which results in decreased abundance of the compound, in Brain, Cell Line, Tumor, Intracellular Space (PMID 35511042)
- [Biological Factors results in increased glutathione metabolic process] which results in decreased abundance of the compound, in Lymphocytes (PMID 29719092)
- [Biological Factors results in increased glutathione metabolic process] which results in decreased abundance of the compound, in Monocytes (PMID 29719092)
- [bisphenol A affects glutathione metabolic process] which results in decreased abundance of the compound, in Erythrocytes (PMID 28259788)
- [bisphenol A affects glutathione metabolic process] which results in decreased abundance of the compound, in Trophoblasts, Cell Line, Transformed (PMID 38326183)
- [bisphenol A affects glutathione metabolic process] which results in decreased abundance of the compound, in Breast, Cell Line, Tumor (PMID 39736419)
- [bisphenol A affects glutathione metabolic process] which results in increased abundance of the compound, in Prostate, Cell Line (PMID 31875995)
- [bisphenol AF affects glutathione metabolic process] which results in decreased abundance of the compound, in Erythrocytes (PMID 28259788)
- bisphenol A inhibits the reaction [[naringenin results in increased glutathione metabolic process] which results in decreased abundance of the compound], in HT29 Cells (PMID 36235125)
- [bisphenol A results in increased glutathione metabolic process] which results in decreased abundance of the compound, in HT29 Cells (PMID 36235125)
- [bisphenol F affects glutathione metabolic process] which results in decreased abundance of the compound, in Breast, Cell Line, Tumor (PMID 39736419)
- [bisphenol F affects glutathione metabolic process] which results in increased abundance of the compound, in Prostate, Cell Line (PMID 31875995)
- [bisphenol S affects glutathione metabolic process] which results in decreased abundance of the compound, in Breast, Cell Line, Tumor (PMID 39736419)
- [bisphenol S affects glutathione metabolic process] which results in increased abundance of the compound, in Prostate, Cell Line (PMID 31875995)
- boric acid inhibits the reaction [[Formaldehyde affects glutathione metabolic process] which results in decreased abundance of the compound], in A549 Cells (PMID 31823256)
- [bromoacetonitrile affects glutathione metabolic process] which results in increased abundance of the compound, in HaCaT Cells (PMID 35842135)
- [bromochloroacetonitrile affects glutathione metabolic process] which results in increased abundance of the compound, in HaCaT Cells (PMID 35842135)
- [bromopyruvate affects glutathione metabolic process] which results in decreased abundance of the compound, in HL-60 Cells (PMID 24307199)
- [brusatol affects glutathione metabolic process] which results in decreased abundance of the compound, in Lung, Cell Line, Tumor (PMID 33465425)
- [butein affects glutathione metabolic process] which affects the abundance of the compound, in Bone and Bones, Cell Line, Tumor (PMID 35130734)
- [butenolide affects glutathione metabolic process] which affects the abundance of the compound, in Hep G2 Cells (PMID 30244016)
- [Buthionine Sulfoximine affects glutathione metabolic process] which results in decreased abundance of the compound, in Retina, Cell Line, Tumor (PMID 25246272)
- [Buthionine Sulfoximine affects glutathione metabolic process] which results in decreased abundance of the compound, in A549 Cells, Intracellular Space (PMID 9826428)
- [Buthionine Sulfoximine affects glutathione metabolic process] which results in decreased abundance of the compound, in Cornea, Stromal Cells, Fibroblasts, Cells, Cultured (PMID 33421550)
- [Buthionine Sulfoximine affects glutathione metabolic process] which results in decreased abundance of the compound, in HeLa Cells, Intracellular Space (PMID 35298964)
- Buthionine Sulfoximine inhibits the reaction [[arsenite affects glutathione metabolic process] which results in increased abundance of the compound], in Urothelium, Cell Line, Transformed (PMID 36343453)
- Buthionine Sulfoximine inhibits the reaction [[[sodium arsenite results in increased abundance of arsenite] which affects glutathione metabolic process] which results in increased abundance of the compound], in Neural Stem Cells (PMID 31272005)
- Buthionine Sulfoximine promotes the reaction [[Acrolein affects glutathione metabolic process] which results in decreased abundance of the compound], in Cornea, Stromal Cells, Fibroblasts, Cells, Cultured (PMID 33421550)
- Buthionine Sulfoximine promotes the reaction [[Fenretinide affects glutathione metabolic process] which results in decreased abundance of the compound], in Retina, Cell Line, Tumor (PMID 25246272)
- Buthionine Sulfoximine promotes the reaction [[sodium arsenite affects glutathione metabolic process] which results in decreased abundance of the compound], in HeLa Cells, Intracellular Space (PMID 35298964)
- [Buthionine Sulfoximine results in increased glutathione metabolic process] which results in decreased abundance of the compound, in Hep G2 Cells (PMID 30244016)
- [Buthionine Sulfoximine results in increased glutathione metabolic process] which results in decreased abundance of the compound, in Hepatocytes, Cell Line, Tumor (PMID 33554279)
- [Buthionine Sulfoximine results in increased glutathione metabolic process] which results in decreased abundance of the compound, in Caco-2 Cells (PMID 33554279)
- [Cadmium affects glutathione metabolic process] which affects the abundance of the compound, in Placenta, Cell Line (PMID 33559965)
- [Cadmium affects glutathione metabolic process] which results in increased abundance of the compound, in Keratinocytes, Cell Line (PMID 24967604)
- [Cadmium Chloride affects glutathione metabolic process] which results in increased abundance of the compound, in Kidney Tubules, Proximal, Epithelial Cells, Cell Line, Transformed (PMID 25170436)
- [[Cadmium Chloride co-treated with Benzo(a)pyrene] affects glutathione metabolic process] which results in increased abundance of the compound, in Kidney Tubules, Proximal, Epithelial Cells, Cell Line, Transformed (PMID 25170436)
- [[Cadmium Chloride results in increased abundance of Cadmium] co-treated with [Mercuric Chloride results in increased abundance of Mercury]] promotes the reaction [[[sodium arsenite results in increased abundance of Arsenic] which affects glutathione metabolic process] which results in decreased abundance of the compound], in Hep G2 Cells, Intracellular Space (PMID 33497711)
- [[Cadmium Chloride results in increased abundance of Cadmium] which affects glutathione metabolic process] which results in decreased abundance of the compound, in Hep G2 Cells, Intracellular Space (PMID 33497711)
- [[Cadmium Chloride results in increased abundance of Cadmium] which affects glutathione metabolic process] which results in decreased abundance of the compound, in Kidney Tubules, Proximal, Cell Line, Transformed (PMID 30804470)
- [Cadmium Chloride results in increased glutathione metabolic process] which results in decreased abundance of the compound, in Kidney Tubules, Proximal, Epithelial Cells, Cell Line, Transformed (PMID 35122928)
- [[Cadmium co-treated with MT3 protein] affects glutathione metabolic process] which affects the abundance of the compound, in Body Regions (PMID 36918407)
- caffeic acid inhibits the reaction [[[Arachidonic Acid co-treated with Iron] results in increased glutathione metabolic process] which results in decreased abundance of the compound], in Hep G2 Cells (PMID 30626086)
- Caffeine inhibits the reaction [[2,2'-azobis(2-amidinopropane) results in increased glutathione metabolic process] which results in decreased abundance of the compound], in Skin, Melanocytes, Cell Line, Tumor (PMID 30555576)
- [Cannabidiol affects glutathione metabolic process] which results in decreased abundance of the compound, in HT29 Cells (PMID 32752303)
- [Cannabidiol affects glutathione metabolic process] which results in increased abundance of the compound, in Pluripotent Stem Cells, Hepatocytes, Cells, Cultured (PMID 39233107)
- [Capsaicin affects glutathione metabolic process] which affects the abundance of the compound, in Hepatocytes, Cell Line (PMID 34939720)
- [Capsaicin affects glutathione metabolic process] which results in decreased abundance of the compound, in Hep G2 Cells (PMID 34939720)
- [capsazepine results in increased glutathione metabolic process] which results in increased abundance of the compound, in MCF-7 Cells (PMID 32040846)
- [[Carbamazepine co-treated with Sertraline] affects glutathione metabolic process] which results in decreased abundance of the compound, in Brain, Microvessels, Endothelial Cells, Cells, Cultured (PMID 25656284)
- [Carmustine results in increased glutathione metabolic process] which results in decreased abundance of the compound, in Neuroglia, Cell Line, Tumor (PMID 32109525)
- Carnosine inhibits the reaction [[cupric chloride results in increased glutathione metabolic process] which results in decreased abundance of the compound], in Erythrocytes (PMID 32745495)
- carvacrol inhibits the reaction [[Acetaminophen affects glutathione metabolic process] which results in decreased abundance of the compound], in Hep G2 Cells (PMID 26801986)
- carvacrol inhibits the reaction [[Diethylhexyl Phthalate affects glutathione metabolic process] which results in decreased abundance of the compound], in HEK293 Cells (PMID 35521929)
- Catechin inhibits the reaction [[[Arachidonic Acid co-treated with Iron] results in increased glutathione metabolic process] which results in decreased abundance of the compound], in Hep G2 Cells (PMID 30626086)
- celastrol inhibits the reaction [[Acetaminophen affects glutathione metabolic process] which results in decreased abundance of the compound], in Hep G2 Cells (PMID 28984147)
- [ceric oxide affects glutathione metabolic process] which results in decreased abundance of the compound, in Lung, Cell Line, Tumor (PMID 24987704)

Compound: Glutathione (MeSH D005978)
